Curated chemical-gene interactions, Comparative Toxicogenomics Database
Organism: Homo sapiens

Interactions in context:
- 5,7-dihydroxy-6-methoxy-2-phenylchromen-4-one inhibits the reaction [ABCG2 protein results in increased uptake of the compound] (PMID 32305507)
- ABCG2 protein results in increased transport of the compound (PMID 31348918)
- ABCG2 protein results in increased uptake of the compound (PMID 32305507)
- Novobiocin inhibits the reaction [ABCG2 protein results in increased uptake of the compound] (PMID 32305507)
- Omeprazole inhibits the reaction [ABCG2 protein results in increased transport of the compound] (PMID 31348918)

Effects on cell and tissue processes:
- [decabromobiphenyl ether results in decreased establishment of endothelial intestinal barrier] which results in increased transport of the compound, in Caco-2 Cells (PMID 33675858)
- [Ibuprofen results in increased establishment of endothelial intestinal barrier] which affects the transport of the compound, in Caco-2 Cells (PMID 34506768)
- [loxoprofen metabolite results in increased establishment of endothelial intestinal barrier] which results in decreased transport of the compound, in Caco-2 Cells (PMID 34506768)
- [loxoprofen results in increased establishment of endothelial intestinal barrier] which results in decreased transport of the compound, in Caco-2 Cells (PMID 34506768)
- Luteolin inhibits the reaction [[decabromobiphenyl ether results in decreased establishment of endothelial intestinal barrier] which results in increased transport of the compound], in Caco-2 Cells (PMID 33675858)
- [Carbenoxolone affects gap junction channel activity] which results in decreased transport of the compound, in Granulosa Cells, Cell Line (PMID 32971237)
- [[Carbenoxolone co-treated with perfluorooctanoic acid] affects gap junction channel activity] which results in decreased transport of the compound, in Granulosa Cells, Cell Line (PMID 32971237)
- [perfluorooctanoic acid affects gap junction channel activity] which results in decreased transport of the compound, in Granulosa Cells, Cell Line (PMID 32971237)
- [Tretinoin affects gap junction channel activity] which results in increased transport of the compound, in Granulosa Cells, Cell Line (PMID 32971237)
- Tretinoin inhibits the reaction [[perfluorooctanoic acid affects gap junction channel activity] which results in decreased transport of the compound], in Granulosa Cells, Cell Line (PMID 32971237)

Compound: lucifer yellow (MeSH C017475)
